Thiamine diphosphate biosynthesis in Mycoplasmopsis pulmonis (strain UAB CTIP) (Mycoplasma pulmonis)

Class: Cofactor biosynthesis

Member: Probable tRNA sulfurtransferase, gene thiI (MYPU_7180), UniProt Q98PK4, EC 2.8.1.4
  [ThiI sulfur-carrier protein]-S-sulfanyl-L-cysteine + a uridine in tRNA + 2 reduced [2Fe-2S]-[ferredoxin] + ATP + H(+) = [ThiI sulfur-carrier protein]-L-cysteine + a 4-thiouridine in tRNA + 2 oxidized [2Fe-2S]-[ferredoxin] + AMP + diphosphate [RHEA:24176]
  [ThiS sulfur-carrier protein]-C-terminal Gly-Gly-AMP + S-sulfanyl-L-cysteinyl-[cysteine desulfurase] + AH2 = [ThiS sulfur-carrier protein]-C-terminal-Gly-aminoethanethioate + L-cysteinyl-[cysteine desulfurase] + A + AMP + 2 H(+) [RHEA:43340]
  Location: Cytoplasm
  Function: Catalyzes the ATP-dependent transfer of a sulfur to tRNA to produce 4-thiouridine in position 8 of tRNAs, which functions as a near-UV photosensor. Also catalyzes the transfer of sulfur to the sulfur carrier protein ThiS, forming ThiS-thiocarboxylate. This is a step in the synthesis of thiazole, in the thiamine biosynthesis pathway. The sulfur is donated as persulfide by IscS.
  Evidence for the pathway: by sequence model
